# Echlomezole
KEGG compound C18460
Also called: Etridiazole

Properties
Formula: C5H5Cl3N2OS
Exact mass: 245.9188
Mol weight: 247.53

Classification
Pesticides > Pesticides > Fungicides > Others

Cross-references
CAS: 2593-15-9
PubChem: 124489134
